a 1-acyl-sn-glycerol + ATP = a 1-acyl-sn-glycero-3-phosphate + ADP + H(+)
Rhea reaction RHEA:33747

Participants:
- a 1-acyl-sn-glycerol [1-acyl-sn-glycerol]: CHEBI:64683; formula C4H7O4R, charge 0; SMILES *C(=O)OC[C@@H](O)CO
- ATP [ATP(4−)]: CHEBI:30616; formula C10H12N5O13P3, charge -4; SMILES Nc1ncnc2c1ncn2[C@@H]1O[C@H](COP(=O)([O-])OP(=O)([O-])OP(=O)([O-])[O-])[C@@H](O)[C@H]1O
- a 1-acyl-sn-glycero-3-phosphate [1-acyl-sn-glycerol 3-phosphate(2−)]: CHEBI:57970; formula C4H6O7PR, charge -2; SMILES *C(=O)OC[C@@H](O)COP(=O)([O-])[O-]
- ADP [ADP(3−)]: CHEBI:456216; formula C10H12N5O10P2, charge -3; SMILES Nc1ncnc2c1ncn2[C@@H]1O[C@H](COP(=O)([O-])OP(=O)([O-])[O-])[C@@H](O)[C@H]1O
- H(+) [hydron]: CHEBI:15378; formula H, charge 1; SMILES [H+]
Reaction SMILES (left to right): *C(=O)OC[C@@H](O)CO.NC1=NC=NC2=C1N=CN2[C@@H]1O[C@H](COP(=O)([O-])OP(=O)([O-])OP(=O)([O-])[O-])[C@@H](O)[C@H]1O>>*C(=O)OC[C@@H](O)COP(=O)([O-])[O-].NC1=NC=NC2=C1N=CN2[C@@H]1O[C@H](COP(=O)([O-])OP(=O)([O-])[O-])[C@@H](O)[C@H]1O.[H+]
Status: approved, chemically balanced.
Gene Ontology function: GO:0047620 acylglycerol kinase activity
Specific form of: a monoacylglycerol + ATP = a monoacyl-sn-glycero-3-phosphate + ADP + H(+) (RHEA:19293)
General form of 3 reaction(s):
- 1-(9Z-octadecenoyl)-sn-glycerol + ATP = 1-(9Z-octadecenoyl)-sn-glycero-3-phosphate + ADP + H(+) (RHEA:41079)
- 1-hexadecanoyl-sn-glycerol + ATP = 1-hexadecanoyl-sn-glycero-3-phosphate + ADP + H(+) (RHEA:43308)
- 1-(5Z,8Z,11Z,14Z-eicosatetraenoyl)-sn-glycerol + ATP = 1-(5Z,8Z,11Z,14Z-eicosatetraenoyl)-sn-glycero-3-phosphate + ADP + H(+) (RHEA:43328)

Enzymes curated in Swiss-Prot (5 proteins, 5 organisms):
- Homo sapiens (Human): AGK, Acylglycerol kinase, mitochondrial (Q53H12; physiological direction left-to-right; experimental; PMID:15939762)
- Danio rerio (Zebrafish) (Brachydanio rerio): agk, Acylglycerol kinase, mitochondrial (Q7ZW00; physiological direction left-to-right; by similarity)
- Mus musculus (Mouse): Agk, Acylglycerol kinase, mitochondrial (Q9ESW4; physiological direction left-to-right; by similarity)
- Pongo abelii (Sumatran orangutan) (Pongo pygmaeus abelii): AGK, Acylglycerol kinase, mitochondrial (Q5RED7; physiological direction left-to-right; by similarity)
- Xenopus laevis (African clawed frog): agk, Acylglycerol kinase, mitochondrial (Q7ZYJ3; physiological direction left-to-right; by similarity)

Literature: PMID:15939762
